VPS54: pathway-derived functional interactions
Reactome functional interaction network. Organism: Homo sapiens.

- VPS54 is acted on by [activation] RAB43.
- VPS54 is functionally linked, without direction, to [same complex, shared input] ARFRP1, ARL1, COG1, COG2, COG3, COG4, COG5, COG6, COG7, COG8, GCC1, GCC2, GOLGA1, GOLGA4, IGF2R, M6PR, RAB6A, RAB9A, RABEPK, RGP1, RIC1, STX10, STX16, STX6, SYS1, TMF1, VAMP3, VAMP4, VTI1A.
- VPS54 is functionally linked, without direction, to [same complex] VPS51, VPS52, VPS53.